Sodium exchange in an organism that the file does not name
Subsystem of OptFlux repository model iAK692, a genome-scale metabolic model of an organism that the file does not name. It holds 2 reactions.

1. Natex
   Na+ [cytosol] ⇌ Na [extra_organism]

2. NatexX
   Na ⇌ Na  (extra_organism)